Left side:
- (7S)-hydroperoxy-(4Z,8E,10Z,13Z,16Z,19Z)-docosahexaenoate [7S-hydroperoxy-(4Z,8E,10Z,13Z,16Z,19Z)-docosahexaenoate(1−)]: CHEBI:156049; formula C22H31O4, charge -1; SMILES CC/C=C\C/C=C\C/C=C\C/C=C\C=C\[C@H](C/C=C\CCC(=O)[O-])OO
- O2 [dioxygen]: CHEBI:15379; formula O2, charge 0; SMILES O=O
Right side:
- (7S,17S)-dihydroperoxy-(4Z,8E,10Z,13Z,15E,19Z)-docosahexaenoate [(7S,17S)-bis(hydroperoxy)-(4Z,8E,10Z,13Z,15E,19Z)-docosahexaenoate]: CHEBI:140349; formula C22H31O6, charge -1; SMILES CC/C=C\C[C@@H](/C=C/C=C\C/C=C\C=C\[C@H](C/C=C\CCC(=O)[O-])OO)OO
Reaction SMILES (left to right): CC/C=C\C/C=C\C/C=C\C/C=C\C=C\[C@H](C/C=C\CCC(=O)[O-])OO.O=O>>CC/C=C\C[C@@H](/C=C/C=C\C/C=C\C=C\[C@H](C/C=C\CCC(=O)[O-])OO)OO
Status: approved, chemically balanced.

Enzymes curated in Swiss-Prot (12 proteins, 7 organisms):
- Homo sapiens (Human): ALOX15B, Polyunsaturated fatty acid lipoxygenase ALOX15B (O15296; physiological direction left-to-right; experimental; PMID:32404334); ALOX15, Polyunsaturated fatty acid lipoxygenase ALOX15 (P16050; physiological direction left-to-right; experimental; PMID:32404334); ALOX12, Polyunsaturated fatty acid lipoxygenase ALOX12 (P18054; physiological direction left-to-right; experimental; PMID:32404334)
- Bos taurus (Bovine): ALOX15, Polyunsaturated fatty acid lipoxygenase ALOX15 (P27479; physiological direction left-to-right; by similarity)
- Mus musculus (Mouse): Alox15, Polyunsaturated fatty acid lipoxygenase ALOX15 (P39654; physiological direction left-to-right; by similarity); Alox12, Polyunsaturated fatty acid lipoxygenase ALOX12 (P39655; physiological direction left-to-right; by similarity)
- Oryctolagus cuniculus (Rabbit): ALOX15, Polyunsaturated fatty acid lipoxygenase ALOX15 (P12530; physiological direction left-to-right; by similarity)
- Pongo abelii (Sumatran orangutan) (Pongo pygmaeus abelii): ALOX15, Polyunsaturated fatty acid lipoxygenase ALOX15 (Q5RBE8; physiological direction left-to-right; by similarity)
- Rattus norvegicus (Rat): Alox12, Polyunsaturated fatty acid lipoxygenase ALOX12 (F1LQ70; physiological direction left-to-right; by similarity); Alox15, Polyunsaturated fatty acid lipoxygenase ALOX15 (Q02759; physiological direction left-to-right; by similarity); Alox15b, Polyunsaturated fatty acid lipoxygenase ALOX15B (Q8K4F2; physiological direction left-to-right; by similarity)
- Sus scrofa (Pig): ALOX15, Polyunsaturated fatty acid lipoxygenase ALOX15 (P16469; physiological direction left-to-right; by similarity)

Literature: PMID:32404334

These participants make up RHEA:64728: (7S)-hydroperoxy-(4Z,8E,10Z,13Z,16Z,19Z)-docosahexaenoate + O2 = (7S,17S)-dihydroperoxy-(4Z,8E,10Z,13Z,15E,19Z)-docosahexaenoate
